A KEGG ortholog group

Pathways
- Cytokine-cytokine receptor interaction (map04060)
- Toll-like receptor signaling pathway (map04620)
- RIG-I-like receptor signaling pathway (map04622)
- C-type lectin receptor signaling pathway (map04625)
- JAK-STAT signaling pathway (map04630)
- Th1 and Th2 cell differentiation (map04658)
- Alcoholic liver disease (map04936)
- Type I diabetes mellitus (map04940)
- Pertussis (map05133)
- Legionellosis (map05134)
- Leishmaniasis (map05140)
- Chagas disease (map05142)
- African trypanosomiasis (map05143)
- Malaria (map05144)
- Toxoplasmosis (map05145)
- Amoebiasis (map05146)
- Tuberculosis (map05152)
- Measles (map05162)
- Influenza A (map05164)
- Herpes simplex virus 1 infection (map05168)
- Coronavirus disease - COVID-19 (map05171)
- Pathways in cancer (map05200)
- Inflammatory bowel disease (map05321)
- Allograft rejection (map05330)
- Lipid and atherosclerosis (map05417)

Functional classification
- KEGG Orthology (KO) > Brite Hierarchies > Protein families: signaling and cellular processes > Cytokines and neuropeptides
- KEGG Orthology (KO) > Brite Hierarchies > Protein families: signaling and cellular processes > Glycosaminoglycan binding proteins
- Cytokines and neuropeptides > Cytokines > Interleukins
- Glycosaminoglycan binding proteins > Heparan sulfate / Heparin > Cytokines

Name of this ortholog: interleukin 12A
KEGG ortholog K05406
Symbol: IL12A

Genes in model organisms
- Homo sapiens (human): IL12A
- Mus musculus (house mouse): Il12a
- Rattus norvegicus (rat): Il12a
- Danio rerio (zebrafish): zmp:0000001127, il12a

Cross-references
- GO: 0005143

References
- Wolf SF et al. Cloning of cDNA for natural killer cell stimulatory factor, a heterodimeric cytokine with multiple biologic effects on T and natural killer cells. J Immunol 146:3074-81 (1991) PMID:1673147
- Klinke DJ 2nd. A multiscale systems perspective on cancer, immunotherapy, and Interleukin-12. Mol Cancer 9:242 (2010) doi:10.1186/1476-4598-9-242
